Relations of Homo sapiens SRRM2 in Comparative Toxicogenomics Database, through Pathway Commons
Pathway Commons computed the links between genes from records about chemicals. Many just mean that two genes share a chemical or a treatment in the cited papers.

SRRM2 has its expression controlled by INS [PMID 28628672]; NAT10 [PMID 35877022].
SRRM2 has its state changed by OGA.
SRRM2 is affected by 17beta-estradiol [PMID 20106945]; 2-methylcholine [PMID 21179406]; 3-isobutyl-1-methyl-7H-xanthine [PMID 28628672]; 4,4'-sulfonyldiphenol [PMID 28628672, 34186270]; Arsenic [PMID 25304211, 35072517]; Bisphenol B [PMID 34186270]; Delta(9)-tetrahydrocannabinol [PMID 16597638, 18454173, 29691375]; FR900359 [PMID 37730182]; Lactic Acid [PMID 30851411]; N(alpha)-methyl-L-tryptophan [PMID 31054353]; PhIP [PMID 20816883]; Selenium [PMID 19244175]; Vitamin E [PMID 19244175]; aristolochic acid A [PMID 33212167]; benzo[a]pyrene diol epoxide I [PMID 19150397, 20018196]; bis(2-chloroethyl) sulfide [PMID 19845377]; bisphenol A [PMID 34186270]; bisphenol F [PMID 34186270]; butanal [PMID 26079696]; cadmium atom [PMID 35301059, 37325564]; caffeine [PMID 35688186]; chloropicrin [PMID 26352163]; cisplatin [PMID 27594783]; clozapine [PMID 34122009]; cobalt dichloride [PMID 19320972, 19376846].
SRRM2 is affected by coumarin [PMID 35688186]; coumestrol [PMID 19167446]; cyclosporin A [PMID 25562108]; dexamethasone [PMID 28628672]; diazinon [PMID 22964155]; dicrotophos [PMID 28302478]; enzyme inhibitor [PMID 23301498]; geldanamycin [PMID 26705709]; hexadecanoic acid [PMID 28073184]; hydrogen peroxide [PMID 21179406]; indometacin [PMID 28628672]; ivermectin [PMID 32959892]; menadione [PMID 20044591]; ozone [PMID 35430440]; quercetin [PMID 35688186]; quercitrin [PMID 25193878]; ribonucleotide; sunitinib [PMID 31533062]; temozolomide [PMID 31758290]; testosterone enanthate [PMID 17440010]; thimerosal [PMID 27188386]; trichloroethene [PMID 26018768]; valproic acid [PMID 22083351, 23179753, 29154799]; vorinostat [PMID 27188386]; xylitol [PMID 32275922].